iIT341: genome-scale metabolic model of Helicobacter pylori 26695
A model in the BiGG Models knowledgebase.

The model has 554 reactions, 485 metabolites and 339 genes. Metabolites by compartment: cytosol 411, extracellular space 74.

Subsystems (reactions, genes):
- Extracellular exchange: 74, 0
- Transport: 68, 29
- Others: 36, 24
- Nucleotide Interconversion: 17, 9
- LPS Biosynthesis: 14, 13
- Glycerolipid Synthesis: 13, 9
- IMP Synthesis: 13, 3
- Fatty Acid Synthesis: 12, 11
- Heme biosynthesis: 11, 11
- Pantothenate and CoA Biosynthesis: 11, 6
- Folate Biosynthesis: 11, 8
- Glycolysis: 11, 15
- TCA cycle: 10, 14
- Respiratory chain: 10, 39
- Riboflavin Metabolism: 10, 7
- Peptidoglycan Biosynthesis: 10, 8
- UTP/CTP de novo Synthesis: 9, 11
- Pentose-Phosphate-Pathway: 9, 6
- Transport, ABC system: 9, 4
- Methionine Metabolism: 8, 3
- Menaquinone Biosynthesis: 8, 1
- Isoprenoid Biosynthesis: 8, 6
- Chorismate Biosynthesis: 7, 7
- Nicotinate Biosynthesis: 7, 5
- Aminosugar Metabolism: 7, 5
- Spermidine Biosynthesis: 6, 3
- Lysine Biosynthesis: 6, 6
- LPS Biosynthesis - adphep: 6, 4
- Biotin Biosynthesis: 6, 5
- Glyoxylate Biosynthesis: 6, 4
- Fucose Biosynthesis: 6, 5
- Tryptophan Biosynthesis: 5, 5
- Urea Cycle: 5, 7
- Methionine Salvage Pathway: 5, 1
- Ser, Gly Biosynthesis: 5, 5
- THF Metabolism: 5, 2
- Tyr, Phe, Trp Biosynthesis: 5, 3
- Amino Acid Degradation: 5, 3
- Aspartate Metabolism: 4, 4
- GTP de novo Synthesis: 4, 4
- Salvage pathway of GTP: 4, 2
- Thiamin Biosynthesis: 4, 4
- Lysine/ Threonine Biosynthesis: 4, 4
- Alanine Metabolism: 3, 3
- Purine metabolism: 3, 0
- Salvage pathway of ATP: 3, 2
- ATP de novo Synthesis: 3, 3
- ROS Detoxification: 3, 3
- dTTP Biosynthesis: 3, 3
- Glutamate Metabolism: 3, 2
- Ubiquinone Biosynthesis: 3, 3
- LPS Biosynthesis - cmpkdo: 3, 2
- Glutamate Biosynthesis: 3, 1
- Asparagine Metabolism: 2, 1
- Entner-Doudouroff Pathway: 2, 2
- Proline Biosynthesis: 2, 1
- dGTP Biosynthesis: 2, 3
- dUTP Biosynthesis: 2, 3
- dCTP Biosynthesis: 2, 3
- dATP Biosynthesis: 2, 3
- Salvage pathway of XTP: 2, 2
- Intracellular source/sink: 2, 0
- Glyoxylate Metabolism: 1, 1
- Chorismate Metabolism: 1, 2
- Biomass and maintenance functions: 1, 0
- Intracellular demand: 1, 0
- Phenylalanine biosynthesis: 1, 1
- Gln Biosynthesis: 1, 1
- Val Metabolism: 1, 1
- Ile Metabolism: 1, 1
- Peroxynitrite: 1, 0
- Nitrite Metabolism: 1, 1
- Tyrosine Biosynthesis: 1, 1
- Serine Metabolism: 1, 1

Biomass reaction BiomassHP published: 0.05 5-Methyltetrahydrofolate + 5e-05 Acetyl-CoA + 0.488 L-Alanine + 0.001 AMP + 0.281 L-Arginine + 0.229 L-Asparagine + 0.229 L-Aspartate + 45.7318 ATP + 6e-06 Biotin + 0.027907 Cardiolipin (Hpylori) + 6e-06 Coenzyme A + 0.126 CTP + 0.087 L-Cysteine + 0.0247 DATP + 0.0254 DCTP + 0.0254 DGTP + 0.0247 DTTP + 1e-05 Flavin adenine dinucleotide oxidized + 0.25 L-Glutamine + 0.25 L-Glutamate + 0.582 Glycine + 0.203 GTP + 45.5608 H2O + 0.09 L-Histidine + 0.276 L-Isoleucine + 0.428 L-Leucine + 0.0084 Lipopolysacharide Hp specific + 0.326 L-Lysine + 0.146 L-Methionine + 6e-06 Menaquinone 6 + 0.00215 Nicotinamide adenine dinucleotide + 5e-05 Nicotinamide adenine dinucleotide - reduced + 0.00013 Nicotinamide adenine dinucleotide phosphate + 0.0004 Nicotinamide adenine dinucleotide phosphate - reduced + 0.074894 Phosphatidylethanolamine Hp specific + 0.0276 Peptidoglycan subunit of Escherichia coli + 0.016354 Phosphatidylglycerol Hp specific + 0.176 L-Phenylalanine + 6e-06 Protoheme + 0.21 L-Proline + 0.003374 Phosphatidylserine Hp specific + 0.035 Putrescine + 0.205 L-Serine + 0.007 Spermidine + 3e-06 Succinyl-CoA + 6e-06 Thiamin + 0.241 L-Threonine + 0.054 L-Tryptophan + 0.131 L-Tyrosine + 0.003 UDPglucose + 0.136 UTP + 0.402 L-Valine => 45.5608 ADP + 45.5608 H+ + 45.5628 Phosphate + 0.7302 Diphosphate